Hydrophilic or Lipophilic Statins?
Hydrophilic or Lipophilic Statins?. Elisenda Climent, et al. Front Cardiovasc Med. 2021;8:687585. PMC8172607, F2

Cholesterol biosynthetic pathway.
